Relations of Homo sapiens NHEJ1 in PhosphoSitePlus, through Pathway Commons

NHEJ1 has its phosphorylation controlled by AKT1 [PMID 25661488]; ATM [PMID 18644470]; PRKDC [PMID 18644470].